Organism: Homo sapiens

Regulation collected from pathway and interaction resources:
- FOXP3 (Forkhead box protein P3) regulates transcription of [this gene product] [HTRIdb; PMID 20554955]

Intercellular roles and location: plasma membrane, receptor

Target: TRAV22
Identifier: A0A0B4J277
Protein name: T cell receptor alpha variable 22